1,25-dihydroxyergocalciferol
Homo sapiens, Comparative Toxicogenomics Database, MeSH C003564

1,25-dihydroxyergocalciferol results in increased expression of protein:
- CD14, CYP24A1 (PMID 22751936)

Interactions in context:
- 1,25-dihydroxyergocalciferol results in increased expression of and affects the localization of CEBPB protein (PMID 22751936)
- 1,25-dihydroxyergocalciferol results in increased expression of and affects the localization of VDR protein (PMID 22751936)

Effects on cell and tissue processes:
- 1,25-dihydroxyergocalciferol results in increased positive regulation of myeloid leukocyte differentiation, in Myeloid Progenitor Cells, Cell Line, Tumor (PMID 22751936)
- [Ketoconazole results in decreased xenobiotic metabolic process] which results in decreased chemical synthesis of 1,25-dihydroxyergocalciferol, in Keratinocytes, Cell Line (PMID 24382416)
